Drug: Abacavir (INN)
KEGG drug D07057

## Properties
Formula: C14H18N6O
Exact mass: 286.1542
Mol weight: 286.33

## Efficacy
Antiviral, Reverse transcriptase inhibitor

## Targets
HIV-1 reverse transcriptase

## Pathways of the targets
Viral genome structure (ko03230)
Viral replication (ko03240)
Viral life cycle - HIV-1 (ko03250)

## Class
Antiviral
DG01890  Nucleoside reverse transcriptase inhibitor (NRTI)
DG03107  Anti-HIV agent
DG01656  HIV reverse transcriptase inhibitor

## Classification
Anatomical Therapeutic Chemical (ATC) classification > J ANTIINFECTIVES FOR SYSTEMIC USE > J05 ANTIVIRALS FOR SYSTEMIC USE > J05A DIRECT ACTING ANTIVIRALS > J05AF Nucleoside and nucleotide reverse transcriptase inhibitors > J05AF06 Abacavir
Drug groups > Antiviral > DG01890  Nucleoside reverse transcriptase inhibitor (NRTI) > DG00660  Abacavir
Drug groups > Antiviral > DG03107  Anti-HIV agent > DG01656  HIV reverse transcriptase inhibitor > DG00660  Abacavir
Antimicrobials > Antivirals > Genome replication inhibitor > HIV reverse transcriptase inhibitor

## Comment
Same as: C07624
ATC code: J05AF06
Chemical structure group: DG00660
Product (DG00660): D00891<JP/US>
Product (mixture): D10838<US>

## Cross-references
CAS: 136470-78-5
PubChem: 51091399
PDB-CCD: 1KX[PDBj]
LigandBox: D07057
